An enzyme

Reaction:
maleate = fumarate

Reactions in KEGG:
Maleic acid <=> Fumarate (R01087)

Substrates:
maleate

Products:
fumarate

Pathways:
Butanoate metabolism (map00650)
Nicotinate and nicotinamide metabolism (map00760)
Metabolic pathways (map01100)
Microbial metabolism in diverse environments (map01120)

The enzyme described above: maleate isomerase
EC 5.2.1.1
Class: Isomerases > cis-trans-Isomerases > cis-trans Isomerases (only sub-subclass identified to date)
Systematic name: maleate cis-trans-isomerase

Orthologs:
maleate isomerase (nicE, maiA, K01799)

History:
EC 5.2.1.1 created 1961

References:
BEHRMAN EJ and STANIER RY. The bacterial oxidation of nicotinic acid. J Biol Chem 228:923-45 (1957) PMID:13475371
